Genes involved in metabolism (EMP pathway, TCA cycle, and inositol metabolism), rhizosphere adaptation, biocontrol, and plant growth promotion in SQR9 and their expression patterns in response to root exudates
Whole transcriptomic analysis of the plant-beneficial rhizobacterium Bacillus amyloliquefaciens SQR9 during enhanced biofilm formation regulated by maize root exudates. Nan Zhang, et al. BMC Genomics. 2015;16(1):685. PMC4562157, F5

Schematic of genes involved in metabolism (EMP pathway, TCA cycle, and inositol metabolism), rhizosphere adaptation, biocontrol, and plant growth promotion in SQR9 and their expression patterns in response to root exudates. Each significantly differentially expressed gene is marked with a triangle, for which the left and right directions represent 24 h and 48 h post-inoculation, respectively. Red indicates up-regulation and blue down-regulation

Possible Homo sapiens genes, matched automatically to the figure's text: ALAD, ACO1, PGM2, XYLB, ENDO1, COMA, ABR, SRF, COMP, THRA
